Ortholog: PHD finger protein ALFIN-LIKE
KEGG ortholog K26274
Symbol: AL

## Functional classification
* KEGG Orthology (KO) > Brite Hierarchies > Protein families: genetic information processing > Transcription factors
* Transcription factors > Eukaryotic type > Zinc finger > Other zinc fingers

## Genes in model organisms
* Arabidopsis thaliana (thale cress): AL7, AL6, AL2, AL3, AL1, AL5, AL4
* Oryza sativa japonica (Japanese rice): NBP, OsJ_13123, OsJ_17228, OsJ_18575, OsJ_23628, OsJ_25070, OsJ_33509, OsJ_07167

## References
* Winicov I. Alfin1 transcription factor overexpression enhances plant root growth under normal and saline conditions and improves salt tolerance in alfalfa. Planta 210:416-22 (2000) doi:10.1007/PL00008150
